D-alanine biosynthesis in Citrifermentans bemidjiense (strain ATCC BAA-1014 / DSM 16622 / JCM 12645 / Bem) (Geobacter bemidjiensis)

Class: Amino-acid biosynthesis

Sub-pathway: D-alanine from L-alanine
Step 1 of 1: Alanine racemase, gene alr (Gbem_3461), UniProt B5EBG2, EC 5.1.1.1
  L-alanine = D-alanine [RHEA:20249]
  Cofactors: pyridoxal 5'-phosphate
  Function: Catalyzes the interconversion of L-alanine and D-alanine. May also act on other amino acids.
  Evidence for the pathway: by sequence model
